Text mining of the figure suggests these Homo sapiens genes: MTG1, KRAS, HRAS, NRAS, GRB2, SHC1, SHC2, SHC3, SHC4, MAPK3, MAPK1, EPHA2, FOS

Caption: Putative signaling pathways involved in the regulation of ephrin-A2 in periodontal ligament fibroblasts (PDLFs). Both compression and stimulation by exogenous Ephrin-A2 induced ephrin-A2 expression via a signaling pathway involving GTPase Ras, ERK1/2 kinases and c-fos (ECM: extracellular matrix, SHC: Src homology 2 domain-containing adapter protein, GRB2: Growth factor receptor-bound protein 2).
Paper: Neuronal Guidance Molecules in Bone Remodeling and Orthodontic Tooth Movement. Sinan Şen, et al. Int J Mol Sci. 2022 Sep;23(17):10077. PMC9456342, F1
Pathway figure: Neuronal Guidance Molecules in Bone Remodeling and Orthodontic Tooth Movement
